DEUP1 (Homo sapiens): relations recorded in Comparative Toxicogenomics Database
This database curates links between chemicals and genes. Its gene-to-gene pairs are inferred by rule, often only because both genes are linked to the same chemical, so the cited papers may not show a direct effect.

DEUP1 is affected by CGP 52608 [PMID 28238834]; S-(1,2-dichlorovinyl)-L-cysteine [PMID 35811015]; arsenite(3-) [PMID 23974009]; benzo[a]pyrene [PMID 27901495]; cadmium atom [PMID 35301059]; folic acid [PMID 21867686]; lipopolysaccharide [PMID 35811015]; triclosan [PMID 30510588]; valproic acid [PMID 29154799].
DEUP1 is in a complex with RORA.